Inositol 1,3,4,5-tetrakisphosphate (cpd00934) in ModelSEED biochemistry

formula C6H8O18P4, charge -8, mass 496.0; SMILES O=P([O-])([O-])O[C@H]1[C@H](O)[C@@H](OP(=O)([O-])[O-])[C@H](OP(=O)([O-])[O-])[C@@H](OP(=O)([O-])[O-])[C@H]1O; InChIKey CIPFCGZLFXVXBG-CNWJWELYSA-F

Synonyms: 1D-myo-inositol (1,3,4,5)-tetrakisphosphate; 1D-myo-Inositol 1,3,4,5-tetrakisphosphate; 1D-myo-inositol 1,3,4,5-tetrakis(phosphate); 1D-myo-inositol 1,3,4,5-tetrakisphosphate; 1D-myo-inositol 1,3,4,5-tetrakisphosphate octaanion; D-myo-inositol (1,3,4,5)-tetrakisphosphate; D-myo-Inositol 1,3,4,5-tetrakisphosphate; Ins(1,3,4,5)P4

KEGG C01272; MetaCyc CPD-506; ChEBI 57895; BiGG mi1345p

Formed in:
- ATP + Inositol 1,3,4-trisphosphate <=> ADP + H+ + Inositol 1,3,4,5-tetrakisphosphate (rxn02456, EC 2.7.1.134, 2.7.1.159)
- ATP + Ins(1,4,5)P3 <=> ADP + H+ + Inositol 1,3,4,5-tetrakisphosphate (rxn02460, EC 2.7.1.127)
- Inositol 1,3,4,6-tetrakisphosphate <=> Inositol 1,3,4,5-tetrakisphosphate (rxn21257)
- Inositol 1,3,4,5-tetrakisphosphate [inside] <=> Inositol 1,3,4,5-tetrakisphosphate [outside] (rxn32963)
- Inositol 1,3,4-trisphosphate + Inositol 1,3,4,5,6-pentakisphosphate <=> Inositol 1,3,4,5-tetrakisphosphate + Inositol 3,4,5,6-tetrakisphosphate (rxn56890)
Consumed in:
- H2O + Inositol 1,3,4,5-tetrakisphosphate <=> Phosphate + Inositol 1,3,4-trisphosphate (rxn02458, EC 3.1.3.56)
- H2O + Inositol 1,3,4,5-tetrakisphosphate <=> Phosphate + Ins(1,4,5)P3 (rxn02461, EC 3.1.3.62)
- ATP + Inositol 1,3,4,5-tetrakisphosphate <=> ADP + H+ + Inositol 1,3,4,5,6-pentakisphosphate (rxn13344, EC 2.7.1.151)